MNXR166930: reaction in the MetaNetX namespace

Reaction: (4R)-hydroxysphinganine (MNXM1104918) + tetracosanoate (MNXM3297) = N-tetracosanoyl-(4R)-hydroxysphinganine (MNXM64019) + H2O (WATER)
Mass and charge balanced.

The same reaction in each source database:
- Rhea 33847: N-tetracosanoyl-(4R)-hydroxysphinganine + H2O = tetracosanoate + (4R)-hydroxysphinganine
